Metabolic pathways (part 1 of 40)
KEGG reference pathway map01100
Class: Pathway map

Fatty acid biosynthesis, elongation (module M00083):
Step 1: Acetyl-[acyl-carrier protein] + Malonyl-[acyl-carrier protein] <=> Acetoacetyl-[acp]. Reaction R04355: Acetyl-[acyl-carrier protein] + Malonyl-[acyl-carrier protein] <=> Acetoacetyl-[acp] + CO2 + Acyl-carrier protein [EC 2.3.1.179, 2.3.1.41, 2.3.1.85, 2.3.1.86, 2.3.1.-]. Catalysed by 3-oxoacyl-[acyl-carrier-protein] synthase I (fabB, K00647); fatty acid synthase, animal type (FASN, K00665); fatty acid synthase subunit alpha, fungi type (FAS2, K00667); 3-oxoacyl-[acyl-carrier-protein] synthase II (fabF, OXSM, K09458); fatty acid synthase, bacteria type (fas, K11533).
Step 2: Acetoacetyl-[acp] <=> (3R)-3-Hydroxybutanoyl-[acyl-carrier protein]. Reaction R04533: (3R)-3-Hydroxybutanoyl-[acyl-carrier protein] + NADP+ <=> Acetoacetyl-[acp] + NADPH + H+ [EC 1.1.1.100, 2.3.1.85, 2.3.1.86, 1.1.1.-, 2.3.1.-]. Catalysed by 3-oxoacyl-[acyl-carrier protein] reductase (fabG, OAR1, K00059); fatty acid synthase, animal type (FASN, K00665); fatty acid synthase subunit alpha, fungi type (FAS2, K00667); fatty acid synthase, bacteria type (fas, K11533); carbonyl reductase 4 / 3-oxoacyl-[acyl-carrier protein] reductase beta subunit (CBR4, K11539).
Step 3: (3R)-3-Hydroxybutanoyl-[acyl-carrier protein] <=> But-2-enoyl-[acyl-carrier protein]. Reaction R04428: (3R)-3-Hydroxybutanoyl-[acyl-carrier protein] <=> But-2-enoyl-[acyl-carrier protein] + H2O [EC 2.3.1.85, 2.3.1.86, 4.2.1.59, 2.3.1.-, 4.2.1.-]. Catalysed by fatty acid synthase, animal type (FASN, K00665); fatty acid synthase subunit beta, fungi type (FAS1, K00668); 3-hydroxyacyl-[acyl-carrier protein] dehydratase / trans-2-decenoyl-[acyl-carrier protein] isomerase (fabA, K01716); 3-hydroxyacyl-[acyl-carrier-protein] dehydratase (fabZ, K02372); fatty acid synthase, bacteria type (fas, K11533); UDP-3-O-[3-hydroxymyristoyl] N-acetylglucosamine deacetylase / 3-hydroxyacyl-[acyl-carrier-protein] dehydratase (lpxC-fabZ, K16363); 3-hydroxyacyl-thioester dehydratase, animal type (HTD2, K22540); 3-hydroxyacyl-thioester dehydratase, fungi type (HTD2, K22541).
Step 4: But-2-enoyl-[acyl-carrier protein] <=> Butyryl-[acp]. Reaction R04429: Butyryl-[acp] + NAD+ <=> But-2-enoyl-[acyl-carrier protein] + NADH + H+ [EC 1.3.1.9, 2.3.1.-]. Catalysed by enoyl-[acyl-carrier protein] reductase I (fabI, K00208); enoyl-[acyl-carrier protein] reductase / trans-2-enoyl-CoA reductase (NAD+) (fabV, ter, K00209); enoyl-[acyl-carrier protein] reductase II (fabK, K02371); fatty acid synthase, bacteria type (fas, K11533). Alternatively: Reaction R04430: Butyryl-[acp] + NADP+ <=> But-2-enoyl-[acyl-carrier protein] + NADPH + H+ [EC 1.3.1.10, 1.3.1.104, 1.3.1.39, 2.3.1.85, 2.3.1.86, 1.3.1.-]. Catalysed by enoyl-[acyl-carrier protein] reductase I (fabI, K00208); fatty acid synthase, animal type (FASN, K00665); fatty acid synthase subunit beta, fungi type (FAS1, K00668); mitochondrial enoyl-[acyl-carrier protein] reductase / trans-2-enoyl-CoA reductase (MECR, NRBF1, K07512); enoyl-[acyl-carrier protein] reductase III (fabL, K10780).
Step 5: Butyryl-[acp] + Malonyl-[acyl-carrier protein] <=> 3-Oxohexanoyl-[acp]. Reaction R04952: Butyryl-[acp] + Malonyl-[acyl-carrier protein] <=> 3-Oxohexanoyl-[acp] + CO2 + Acyl-carrier protein [EC 2.3.1.179, 2.3.1.41, 2.3.1.85, 2.3.1.86, 2.3.1.-]. Catalysed by 3-oxoacyl-[acyl-carrier-protein] synthase I (fabB, K00647); fatty acid synthase, animal type (FASN, K00665); fatty acid synthase subunit alpha, fungi type (FAS2, K00667); 3-oxoacyl-[acyl-carrier-protein] synthase II (fabF, OXSM, K09458); fatty acid synthase, bacteria type (fas, K11533).
Step 6: 3-Oxohexanoyl-[acp] <=> (3R)-3-Hydroxyhexanoyl-[acyl-carrier protein]. Reaction R04953: (3R)-3-Hydroxyhexanoyl-[acyl-carrier protein] + NADP+ <=> 3-Oxohexanoyl-[acp] + NADPH + H+ [EC 1.1.1.100, 2.3.1.85, 2.3.1.86, 1.1.1.-, 2.3.1.-]. Catalysed by 3-oxoacyl-[acyl-carrier protein] reductase (fabG, OAR1, K00059); fatty acid synthase, animal type (FASN, K00665); fatty acid synthase subunit alpha, fungi type (FAS2, K00667); fatty acid synthase, bacteria type (fas, K11533); carbonyl reductase 4 / 3-oxoacyl-[acyl-carrier protein] reductase beta subunit (CBR4, K11539).
Step 7: (3R)-3-Hydroxyhexanoyl-[acyl-carrier protein] <=> trans-Hex-2-enoyl-[acp]. Reaction R04954: (3R)-3-Hydroxyhexanoyl-[acyl-carrier protein] <=> trans-Hex-2-enoyl-[acp] + H2O [EC 2.3.1.85, 2.3.1.86, 4.2.1.59, 2.3.1.-, 4.2.1.-]. Catalysed by fatty acid synthase, animal type (FASN, K00665); fatty acid synthase subunit beta, fungi type (FAS1, K00668); 3-hydroxyacyl-[acyl-carrier protein] dehydratase / trans-2-decenoyl-[acyl-carrier protein] isomerase (fabA, K01716); 3-hydroxyacyl-[acyl-carrier-protein] dehydratase (fabZ, K02372); fatty acid synthase, bacteria type (fas, K11533); UDP-3-O-[3-hydroxymyristoyl] N-acetylglucosamine deacetylase / 3-hydroxyacyl-[acyl-carrier-protein] dehydratase (lpxC-fabZ, K16363); 3-hydroxyacyl-thioester dehydratase, animal type (HTD2, K22540); 3-hydroxyacyl-thioester dehydratase, fungi type (HTD2, K22541).
Step 8: trans-Hex-2-enoyl-[acp] <=> Hexanoyl-[acp]. Reaction R04955: Hexanoyl-[acp] + NAD+ <=> trans-Hex-2-enoyl-[acp] + NADH + H+ [EC 1.3.1.9, 2.3.1.-]. Catalysed by enoyl-[acyl-carrier protein] reductase I (fabI, K00208); enoyl-[acyl-carrier protein] reductase / trans-2-enoyl-CoA reductase (NAD+) (fabV, ter, K00209); enoyl-[acyl-carrier protein] reductase II (fabK, K02371); fatty acid synthase, bacteria type (fas, K11533). Alternatively: Reaction R04956: Hexanoyl-[acp] + NADP+ <=> trans-Hex-2-enoyl-[acp] + NADPH + H+ [EC 1.3.1.10, 1.3.1.104, 1.3.1.39, 2.3.1.85, 2.3.1.86, 1.3.1.-]. Catalysed by enoyl-[acyl-carrier protein] reductase I (fabI, K00208); fatty acid synthase, animal type (FASN, K00665); fatty acid synthase subunit beta, fungi type (FAS1, K00668); mitochondrial enoyl-[acyl-carrier protein] reductase / trans-2-enoyl-CoA reductase (MECR, NRBF1, K07512); enoyl-[acyl-carrier protein] reductase III (fabL, K10780).
Step 9: Hexanoyl-[acp] + Malonyl-[acyl-carrier protein] <=> 3-Oxooctanoyl-[acp]. Reaction R04957: Hexanoyl-[acp] + Malonyl-[acyl-carrier protein] <=> 3-Oxooctanoyl-[acp] + CO2 + Acyl-carrier protein [EC 2.3.1.179, 2.3.1.41, 2.3.1.85, 2.3.1.86, 2.3.1.-]. Catalysed by 3-oxoacyl-[acyl-carrier-protein] synthase I (fabB, K00647); fatty acid synthase, animal type (FASN, K00665); fatty acid synthase subunit alpha, fungi type (FAS2, K00667); 3-oxoacyl-[acyl-carrier-protein] synthase II (fabF, OXSM, K09458); fatty acid synthase, bacteria type (fas, K11533).
Step 10: 3-Oxooctanoyl-[acp] <=> (3R)-3-Hydroxyoctanoyl-[acyl-carrier protein]. Reaction R04536: (3R)-3-Hydroxyoctanoyl-[acyl-carrier protein] + NADP+ <=> 3-Oxooctanoyl-[acp] + NADPH + H+ [EC 1.1.1.100, 2.3.1.85, 2.3.1.86, 1.1.1.-, 2.3.1.-]. Catalysed by 3-oxoacyl-[acyl-carrier protein] reductase (fabG, OAR1, K00059); fatty acid synthase, animal type (FASN, K00665); fatty acid synthase subunit alpha, fungi type (FAS2, K00667); fatty acid synthase, bacteria type (fas, K11533); carbonyl reductase 4 / 3-oxoacyl-[acyl-carrier protein] reductase beta subunit (CBR4, K11539).
Step 11: (3R)-3-Hydroxyoctanoyl-[acyl-carrier protein] <=> trans-Oct-2-enoyl-[acp]. Reaction R04537: (3R)-3-Hydroxyoctanoyl-[acyl-carrier protein] <=> trans-Oct-2-enoyl-[acp] + H2O [EC 2.3.1.85, 2.3.1.86, 4.2.1.59, 2.3.1.-, 4.2.1.-]. Catalysed by fatty acid synthase, animal type (FASN, K00665); fatty acid synthase subunit beta, fungi type (FAS1, K00668); 3-hydroxyacyl-[acyl-carrier protein] dehydratase / trans-2-decenoyl-[acyl-carrier protein] isomerase (fabA, K01716); 3-hydroxyacyl-[acyl-carrier-protein] dehydratase (fabZ, K02372); fatty acid synthase, bacteria type (fas, K11533); UDP-3-O-[3-hydroxymyristoyl] N-acetylglucosamine deacetylase / 3-hydroxyacyl-[acyl-carrier-protein] dehydratase (lpxC-fabZ, K16363); 3-hydroxyacyl-thioester dehydratase, animal type (HTD2, K22540); 3-hydroxyacyl-thioester dehydratase, fungi type (HTD2, K22541).
Step 12: trans-Oct-2-enoyl-[acp] <=> Octanoyl-[acp]. Reaction R04958: Octanoyl-[acp] + NAD+ <=> trans-Oct-2-enoyl-[acp] + NADH + H+ [EC 1.3.1.9, 2.3.1.-]. Catalysed by enoyl-[acyl-carrier protein] reductase I (fabI, K00208); enoyl-[acyl-carrier protein] reductase / trans-2-enoyl-CoA reductase (NAD+) (fabV, ter, K00209); enoyl-[acyl-carrier protein] reductase II (fabK, K02371); fatty acid synthase, bacteria type (fas, K11533). Alternatively: Reaction R04959: Octanoyl-[acp] + NADP+ <=> trans-Oct-2-enoyl-[acp] + NADPH + H+ [EC 1.3.1.10, 1.3.1.104, 1.3.1.39, 2.3.1.85, 2.3.1.86, 1.3.1.-]. Catalysed by enoyl-[acyl-carrier protein] reductase I (fabI, K00208); fatty acid synthase, animal type (FASN, K00665); fatty acid synthase subunit beta, fungi type (FAS1, K00668); mitochondrial enoyl-[acyl-carrier protein] reductase / trans-2-enoyl-CoA reductase (MECR, NRBF1, K07512); enoyl-[acyl-carrier protein] reductase III (fabL, K10780).
Step 13: Octanoyl-[acp] + Malonyl-[acyl-carrier protein] <=> 3-Oxodecanoyl-[acp]. Reaction R04960: Octanoyl-[acp] + Malonyl-[acyl-carrier protein] <=> 3-Oxodecanoyl-[acp] + CO2 + Acyl-carrier protein [EC 2.3.1.179, 2.3.1.41, 2.3.1.85, 2.3.1.86, 2.3.1.-]. Catalysed by 3-oxoacyl-[acyl-carrier-protein] synthase I (fabB, K00647); fatty acid synthase, animal type (FASN, K00665); fatty acid synthase subunit alpha, fungi type (FAS2, K00667); 3-oxoacyl-[acyl-carrier-protein] synthase II (fabF, OXSM, K09458); fatty acid synthase, bacteria type (fas, K11533).
Step 14: 3-Oxodecanoyl-[acp] <=> (3R)-3-Hydroxydecanoyl-[acyl-carrier protein]. Reaction R04534: (3R)-3-Hydroxydecanoyl-[acyl-carrier protein] + NADP+ <=> 3-Oxodecanoyl-[acp] + NADPH [EC 1.1.1.100, 2.3.1.85, 2.3.1.86, 1.1.1.-, 2.3.1.-]. Catalysed by 3-oxoacyl-[acyl-carrier protein] reductase (fabG, OAR1, K00059); fatty acid synthase, animal type (FASN, K00665); fatty acid synthase subunit alpha, fungi type (FAS2, K00667); fatty acid synthase, bacteria type (fas, K11533); carbonyl reductase 4 / 3-oxoacyl-[acyl-carrier protein] reductase beta subunit (CBR4, K11539).
Step 15: (3R)-3-Hydroxydecanoyl-[acyl-carrier protein] <=> trans-Dec-2-enoyl-[acp]. Reaction R04535: (3R)-3-Hydroxydecanoyl-[acyl-carrier protein] <=> trans-Dec-2-enoyl-[acp] + H2O [EC 2.3.1.85, 2.3.1.86, 4.2.1.59, 2.3.1.-, 4.2.1.-]. Catalysed by fatty acid synthase, animal type (FASN, K00665); fatty acid synthase subunit beta, fungi type (FAS1, K00668); 3-hydroxyacyl-[acyl-carrier protein] dehydratase / trans-2-decenoyl-[acyl-carrier protein] isomerase (fabA, K01716); 3-hydroxyacyl-[acyl-carrier-protein] dehydratase (fabZ, K02372); fatty acid synthase, bacteria type (fas, K11533); UDP-3-O-[3-hydroxymyristoyl] N-acetylglucosamine deacetylase / 3-hydroxyacyl-[acyl-carrier-protein] dehydratase (lpxC-fabZ, K16363); 3-hydroxyacyl-thioester dehydratase, animal type (HTD2, K22540); 3-hydroxyacyl-thioester dehydratase, fungi type (HTD2, K22541).
Step 16: trans-Dec-2-enoyl-[acp] <=> Decanoyl-[acp]. Reaction R04961: Decanoyl-[acp] + NAD+ <=> trans-Dec-2-enoyl-[acp] + NADH + H+ [EC 1.3.1.9, 2.3.1.-]. Catalysed by enoyl-[acyl-carrier protein] reductase I (fabI, K00208); enoyl-[acyl-carrier protein] reductase / trans-2-enoyl-CoA reductase (NAD+) (fabV, ter, K00209); enoyl-[acyl-carrier protein] reductase II (fabK, K02371); fatty acid synthase, bacteria type (fas, K11533). Alternatively: Reaction R04962: Decanoyl-[acp] + NADP+ <=> trans-Dec-2-enoyl-[acp] + NADPH + H+ [EC 1.3.1.10, 1.3.1.104, 1.3.1.39, 2.3.1.85, 2.3.1.86, 1.3.1.-]. Catalysed by enoyl-[acyl-carrier protein] reductase I (fabI, K00208); fatty acid synthase, animal type (FASN, K00665); fatty acid synthase subunit beta, fungi type (FAS1, K00668); mitochondrial enoyl-[acyl-carrier protein] reductase / trans-2-enoyl-CoA reductase (MECR, NRBF1, K07512); enoyl-[acyl-carrier protein] reductase III (fabL, K10780).
Step 17: Decanoyl-[acp] + Malonyl-[acyl-carrier protein] <=> 3-Oxododecanoyl-[acp]. Reaction R04963: Decanoyl-[acp] + Malonyl-[acyl-carrier protein] <=> 3-Oxododecanoyl-[acp] + CO2 + Acyl-carrier protein [EC 2.3.1.179, 2.3.1.41, 2.3.1.85, 2.3.1.86, 2.3.1.-]. Catalysed by 3-oxoacyl-[acyl-carrier-protein] synthase I (fabB, K00647); fatty acid synthase, animal type (FASN, K00665); fatty acid synthase subunit alpha, fungi type (FAS2, K00667); 3-oxoacyl-[acyl-carrier-protein] synthase II (fabF, OXSM, K09458); fatty acid synthase, bacteria type (fas, K11533).
Step 18: 3-Oxododecanoyl-[acp] <=> (3R)-3-Hydroxydodecanoyl-[acyl-carrier protein]. Reaction R04964: (3R)-3-Hydroxydodecanoyl-[acyl-carrier protein] + NADP+ <=> 3-Oxododecanoyl-[acp] + NADPH + H+ [EC 1.1.1.100, 2.3.1.85, 2.3.1.86, 1.1.1.-, 2.3.1.-]. Catalysed by 3-oxoacyl-[acyl-carrier protein] reductase (fabG, OAR1, K00059); fatty acid synthase, animal type (FASN, K00665); fatty acid synthase subunit alpha, fungi type (FAS2, K00667); fatty acid synthase, bacteria type (fas, K11533); carbonyl reductase 4 / 3-oxoacyl-[acyl-carrier protein] reductase beta subunit (CBR4, K11539).
Step 19: (3R)-3-Hydroxydodecanoyl-[acyl-carrier protein] <=> trans-Dodec-2-enoyl-[acp]. Reaction R04965: (3R)-3-Hydroxydodecanoyl-[acyl-carrier protein] <=> trans-Dodec-2-enoyl-[acp] + H2O [EC 2.3.1.85, 2.3.1.86, 4.2.1.59, 2.3.1.-, 4.2.1.-]. Catalysed by fatty acid synthase, animal type (FASN, K00665); fatty acid synthase subunit beta, fungi type (FAS1, K00668); 3-hydroxyacyl-[acyl-carrier protein] dehydratase / trans-2-decenoyl-[acyl-carrier protein] isomerase (fabA, K01716); 3-hydroxyacyl-[acyl-carrier-protein] dehydratase (fabZ, K02372); fatty acid synthase, bacteria type (fas, K11533); UDP-3-O-[3-hydroxymyristoyl] N-acetylglucosamine deacetylase / 3-hydroxyacyl-[acyl-carrier-protein] dehydratase (lpxC-fabZ, K16363); 3-hydroxyacyl-thioester dehydratase, animal type (HTD2, K22540); 3-hydroxyacyl-thioester dehydratase, fungi type (HTD2, K22541).
Step 20: trans-Dodec-2-enoyl-[acp] <=> Dodecanoyl-[acyl-carrier protein]. Reaction R04724: Dodecanoyl-[acyl-carrier protein] + NAD+ <=> trans-Dodec-2-enoyl-[acp] + NADH + H+ [EC 1.3.1.9, 2.3.1.-]. Catalysed by enoyl-[acyl-carrier protein] reductase I (fabI, K00208); enoyl-[acyl-carrier protein] reductase / trans-2-enoyl-CoA reductase (NAD+) (fabV, ter, K00209); enoyl-[acyl-carrier protein] reductase II (fabK, K02371); fatty acid synthase, bacteria type (fas, K11533). Alternatively: Reaction R04725: Dodecanoyl-[acyl-carrier protein] + NADP+ <=> trans-Dodec-2-enoyl-[acp] + NADPH + H+ [EC 1.3.1.10, 1.3.1.104, 1.3.1.39, 2.3.1.85, 2.3.1.86, 1.3.1.-]. Catalysed by enoyl-[acyl-carrier protein] reductase I (fabI, K00208); fatty acid synthase, animal type (FASN, K00665); fatty acid synthase subunit beta, fungi type (FAS1, K00668); mitochondrial enoyl-[acyl-carrier protein] reductase / trans-2-enoyl-CoA reductase (MECR, NRBF1, K07512); enoyl-[acyl-carrier protein] reductase III (fabL, K10780).
Step 21: Dodecanoyl-[acyl-carrier protein] + Malonyl-[acyl-carrier protein] <=> 3-Oxotetradecanoyl-[acp]. Reaction R04726: Dodecanoyl-[acyl-carrier protein] + Malonyl-[acyl-carrier protein] <=> 3-Oxotetradecanoyl-[acp] + CO2 + Acyl-carrier protein [EC 2.3.1.179, 2.3.1.41, 2.3.1.85, 2.3.1.86, 2.3.1.-]. Catalysed by 3-oxoacyl-[acyl-carrier-protein] synthase I (fabB, K00647); fatty acid synthase, animal type (FASN, K00665); fatty acid synthase subunit alpha, fungi type (FAS2, K00667); 3-oxoacyl-[acyl-carrier-protein] synthase II (fabF, OXSM, K09458); fatty acid synthase, bacteria type (fas, K11533).
Step 22: 3-Oxotetradecanoyl-[acp] <=> (3R)-3-Hydroxytetradecanoyl-[acyl-carrier protein]. Reaction R04566: (3R)-3-Hydroxytetradecanoyl-[acyl-carrier protein] + NADP+ <=> 3-Oxotetradecanoyl-[acp] + NADPH + H+ [EC 1.1.1.100, 2.3.1.85, 2.3.1.86, 1.1.1.-, 2.3.1.-]. Catalysed by 3-oxoacyl-[acyl-carrier protein] reductase (fabG, OAR1, K00059); fatty acid synthase, animal type (FASN, K00665); fatty acid synthase subunit alpha, fungi type (FAS2, K00667); fatty acid synthase, bacteria type (fas, K11533); carbonyl reductase 4 / 3-oxoacyl-[acyl-carrier protein] reductase beta subunit (CBR4, K11539).
Step 23: (3R)-3-Hydroxytetradecanoyl-[acyl-carrier protein] <=> trans-Tetradec-2-enoyl-[acp]. Reaction R04568: (3R)-3-Hydroxytetradecanoyl-[acyl-carrier protein] <=> trans-Tetradec-2-enoyl-[acp] + H2O [EC 2.3.1.85, 2.3.1.86, 4.2.1.59, 2.3.1.-, 4.2.1.-]. Catalysed by fatty acid synthase, animal type (FASN, K00665); fatty acid synthase subunit beta, fungi type (FAS1, K00668); 3-hydroxyacyl-[acyl-carrier protein] dehydratase / trans-2-decenoyl-[acyl-carrier protein] isomerase (fabA, K01716); 3-hydroxyacyl-[acyl-carrier-protein] dehydratase (fabZ, K02372); fatty acid synthase, bacteria type (fas, K11533); UDP-3-O-[3-hydroxymyristoyl] N-acetylglucosamine deacetylase / 3-hydroxyacyl-[acyl-carrier-protein] dehydratase (lpxC-fabZ, K16363); 3-hydroxyacyl-thioester dehydratase, animal type (HTD2, K22540); 3-hydroxyacyl-thioester dehydratase, fungi type (HTD2, K22541).
Step 24: trans-Tetradec-2-enoyl-[acp] <=> Tetradecanoyl-[acp]. Reaction R04966: Tetradecanoyl-[acp] + NAD+ <=> trans-Tetradec-2-enoyl-[acp] + NADH + H+ [EC 1.3.1.9, 2.3.1.-]. Catalysed by enoyl-[acyl-carrier protein] reductase I (fabI, K00208); enoyl-[acyl-carrier protein] reductase / trans-2-enoyl-CoA reductase (NAD+) (fabV, ter, K00209); enoyl-[acyl-carrier protein] reductase II (fabK, K02371); fatty acid synthase, bacteria type (fas, K11533). Alternatively: Reaction R04967: Tetradecanoyl-[acp] + NADP+ <=> trans-Tetradec-2-enoyl-[acp] + NADPH + H+ [EC 1.3.1.10, 1.3.1.104, 1.3.1.39, 2.3.1.85, 2.3.1.86, 1.3.1.-]. Catalysed by enoyl-[acyl-carrier protein] reductase I (fabI, K00208); fatty acid synthase, animal type (FASN, K00665); fatty acid synthase subunit beta, fungi type (FAS1, K00668); mitochondrial enoyl-[acyl-carrier protein] reductase / trans-2-enoyl-CoA reductase (MECR, NRBF1, K07512); enoyl-[acyl-carrier protein] reductase III (fabL, K10780).
Step 25: Tetradecanoyl-[acp] + Malonyl-[acyl-carrier protein] <=> 3-Oxohexadecanoyl-[acp]. Reaction R04968: Tetradecanoyl-[acp] + Malonyl-[acyl-carrier protein] <=> 3-Oxohexadecanoyl-[acp] + CO2 + Acyl-carrier protein [EC 2.3.1.179, 2.3.1.41, 2.3.1.85, 2.3.1.86, 2.3.1.-]. Catalysed by 3-oxoacyl-[acyl-carrier-protein] synthase I (fabB, K00647); fatty acid synthase, animal type (FASN, K00665); fatty acid synthase subunit alpha, fungi type (FAS2, K00667); 3-oxoacyl-[acyl-carrier-protein] synthase II (fabF, OXSM, K09458); fatty acid synthase, bacteria type (fas, K11533).
Step 26: 3-Oxohexadecanoyl-[acp] <=> (3R)-3-Hydroxypalmitoyl-[acyl-carrier protein]. Reaction R04543: (3R)-3-Hydroxypalmitoyl-[acyl-carrier protein] + NADP+ <=> 3-Oxohexadecanoyl-[acp] + NADPH + H+ [EC 1.1.1.100, 2.3.1.85, 2.3.1.86, 1.1.1.-, 2.3.1.-]. Catalysed by 3-oxoacyl-[acyl-carrier protein] reductase (fabG, OAR1, K00059); fatty acid synthase, animal type (FASN, K00665); fatty acid synthase subunit alpha, fungi type (FAS2, K00667); fatty acid synthase, bacteria type (fas, K11533); carbonyl reductase 4 / 3-oxoacyl-[acyl-carrier protein] reductase beta subunit (CBR4, K11539).
Step 27: (3R)-3-Hydroxypalmitoyl-[acyl-carrier protein] <=> trans-Hexadec-2-enoyl-[acp]. Reaction R04544: (3R)-3-Hydroxypalmitoyl-[acyl-carrier protein] <=> trans-Hexadec-2-enoyl-[acp] + H2O [EC 2.3.1.85, 2.3.1.86, 4.2.1.59, 2.3.1.-, 4.2.1.-]. Catalysed by fatty acid synthase, animal type (FASN, K00665); fatty acid synthase subunit beta, fungi type (FAS1, K00668); 3-hydroxyacyl-[acyl-carrier protein] dehydratase / trans-2-decenoyl-[acyl-carrier protein] isomerase (fabA, K01716); 3-hydroxyacyl-[acyl-carrier-protein] dehydratase (fabZ, K02372); fatty acid synthase, bacteria type (fas, K11533); UDP-3-O-[3-hydroxymyristoyl] N-acetylglucosamine deacetylase / 3-hydroxyacyl-[acyl-carrier-protein] dehydratase (lpxC-fabZ, K16363); 3-hydroxyacyl-thioester dehydratase, animal type (HTD2, K22540); 3-hydroxyacyl-thioester dehydratase, fungi type (HTD2, K22541).
Step 28: trans-Hexadec-2-enoyl-[acp] <=> Hexadecanoyl-[acp]. Reaction R04969: Hexadecanoyl-[acp] + NAD+ <=> trans-Hexadec-2-enoyl-[acp] + NADH + H+ [EC 1.3.1.9, 2.3.1.-]. Catalysed by enoyl-[acyl-carrier protein] reductase I (fabI, K00208); enoyl-[acyl-carrier protein] reductase / trans-2-enoyl-CoA reductase (NAD+) (fabV, ter, K00209); enoyl-[acyl-carrier protein] reductase II (fabK, K02371); fatty acid synthase, bacteria type (fas, K11533). Alternatively: Reaction R04970: Hexadecanoyl-[acp] + NADP+ <=> trans-Hexadec-2-enoyl-[acp] + NADPH + H+ [EC 1.3.1.10, 1.3.1.104, 1.3.1.39, 2.3.1.85, 2.3.1.86, 1.3.1.-]. Catalysed by enoyl-[acyl-carrier protein] reductase I (fabI, K00208); fatty acid synthase, animal type (FASN, K00665); fatty acid synthase subunit beta, fungi type (FAS1, K00668); mitochondrial enoyl-[acyl-carrier protein] reductase / trans-2-enoyl-CoA reductase (MECR, NRBF1, K07512); enoyl-[acyl-carrier protein] reductase III (fabL, K10780).

beta-Oxidation (module M00087):
Step 1: Palmitoyl-CoA <=> trans-Hexadec-2-enoyl-CoA. Reaction R01279: Palmitoyl-CoA + FAD <=> trans-Hexadec-2-enoyl-CoA + FADH2 [EC 1.3.3.6, 1.3.8.7, 1.3.8.8, 1.3.8.9, 1.3.99.-]. Catalysed by acyl-CoA oxidase (ACOX1_3, POX1, K00232); acyl-CoA dehydrogenase (ACADM, acd, K00249); long-chain-acyl-CoA dehydrogenase (ACADL, K00255); acyl-CoA dehydrogenase (fadE, K06445); very long chain acyl-CoA dehydrogenase (ACADVL, K09479).
Step 2: trans-Hexadec-2-enoyl-CoA <=> (S)-3-Hydroxyhexadecanoyl-CoA. Reaction R04738: (S)-3-Hydroxyhexadecanoyl-CoA <=> trans-Hexadec-2-enoyl-CoA + H2O [EC 4.2.1.17, 4.2.1.74]. Catalysed by enoyl-CoA hydratase (paaF, echA, K01692); 3-hydroxyacyl-CoA dehydrogenase / enoyl-CoA hydratase / 3-hydroxybutyryl-CoA epimerase (fadJ, K01782); 3-hydroxyacyl-CoA dehydrogenase / enoyl-CoA hydratase / 3-hydroxybutyryl-CoA epimerase / enoyl-CoA isomerase (fadB, K01825); enoyl-CoA hydratase (ECHS1, K07511); enoyl-CoA hydratase / 3-hydroxyacyl-CoA dehydrogenase / 3,2-trans-enoyl-CoA isomerase (EHHADH, K07514); enoyl-CoA hydratase / long-chain 3-hydroxyacyl-CoA dehydrogenase (HADHA, K07515); enoyl-CoA hydratase/3-hydroxyacyl-CoA dehydrogenase (MFP2, K10527); enoyl-CoA hydratase (fadB, K13767).
Step 3: (S)-3-Hydroxyhexadecanoyl-CoA <=> 3-Oxopalmitoyl-CoA. Reaction R04737: (S)-3-Hydroxyhexadecanoyl-CoA + NAD+ <=> 3-Oxopalmitoyl-CoA + NADH + H+ [EC 1.1.1.211, 1.1.1.35]. Catalysed by 3-hydroxyacyl-CoA dehydrogenase (HADH, K00022); 3-hydroxyacyl-CoA dehydrogenase / enoyl-CoA hydratase / 3-hydroxybutyryl-CoA epimerase (fadJ, K01782); 3-hydroxyacyl-CoA dehydrogenase / enoyl-CoA hydratase / 3-hydroxybutyryl-CoA epimerase / enoyl-CoA isomerase (fadB, K01825); enoyl-CoA hydratase / 3-hydroxyacyl-CoA dehydrogenase / 3,2-trans-enoyl-CoA isomerase (EHHADH, K07514); enoyl-CoA hydratase / long-chain 3-hydroxyacyl-CoA dehydrogenase (HADHA, K07515); 3-hydroxyacyl-CoA dehydrogenase (fadN, K07516); enoyl-CoA hydratase/3-hydroxyacyl-CoA dehydrogenase (MFP2, K10527).
Step 4: 3-Oxopalmitoyl-CoA <=> Tetradecanoyl-CoA + Acetyl-CoA. Reaction R03991: Tetradecanoyl-CoA + Acetyl-CoA <=> CoA + 3-Oxopalmitoyl-CoA [EC 2.3.1.155, 2.3.1.16]. Catalysed by acetyl-CoA acyltransferase (fadA, fadI, K00632); acetyl-CoA acyltransferase 2 (ACAA2, K07508); acetyl-CoA acyltransferase (HADHB, K07509); acetyl-CoA acyltransferase 1 (ACAA1, POT1, K07513).
Step 5: Tetradecanoyl-CoA <=> trans-Tetradec-2-enoyl-CoA. Reaction R03990: Tetradecanoyl-CoA + FAD <=> trans-Tetradec-2-enoyl-CoA + FADH2 [EC 1.3.3.6, 1.3.8.7, 1.3.8.8, 1.3.8.9, 1.3.99.-]. Catalysed by acyl-CoA oxidase (ACOX1_3, POX1, K00232); acyl-CoA dehydrogenase (ACADM, acd, K00249); long-chain-acyl-CoA dehydrogenase (ACADL, K00255); acyl-CoA dehydrogenase (fadE, K06445); very long chain acyl-CoA dehydrogenase (ACADVL, K09479).
Step 6: trans-Tetradec-2-enoyl-CoA <=> (S)-3-Hydroxytetradecanoyl-CoA. Reaction R04740: (S)-3-Hydroxytetradecanoyl-CoA <=> trans-Tetradec-2-enoyl-CoA + H2O [EC 4.2.1.17, 4.2.1.74]. Catalysed by enoyl-CoA hydratase (paaF, echA, K01692); 3-hydroxyacyl-CoA dehydrogenase / enoyl-CoA hydratase / 3-hydroxybutyryl-CoA epimerase (fadJ, K01782); 3-hydroxyacyl-CoA dehydrogenase / enoyl-CoA hydratase / 3-hydroxybutyryl-CoA epimerase / enoyl-CoA isomerase (fadB, K01825); enoyl-CoA hydratase (ECHS1, K07511); enoyl-CoA hydratase / 3-hydroxyacyl-CoA dehydrogenase / 3,2-trans-enoyl-CoA isomerase (EHHADH, K07514); enoyl-CoA hydratase / long-chain 3-hydroxyacyl-CoA dehydrogenase (HADHA, K07515); enoyl-CoA hydratase/3-hydroxyacyl-CoA dehydrogenase (MFP2, K10527); enoyl-CoA hydratase (fadB, K13767).
Step 7: (S)-3-Hydroxytetradecanoyl-CoA <=> 3-Oxotetradecanoyl-CoA. Reaction R04739: (S)-3-Hydroxytetradecanoyl-CoA + NAD+ <=> 3-Oxotetradecanoyl-CoA + NADH [EC 1.1.1.211, 1.1.1.35]. Catalysed by 3-hydroxyacyl-CoA dehydrogenase (HADH, K00022); 3-hydroxyacyl-CoA dehydrogenase / enoyl-CoA hydratase / 3-hydroxybutyryl-CoA epimerase (fadJ, K01782); 3-hydroxyacyl-CoA dehydrogenase / enoyl-CoA hydratase / 3-hydroxybutyryl-CoA epimerase / enoyl-CoA isomerase (fadB, K01825); enoyl-CoA hydratase / 3-hydroxyacyl-CoA dehydrogenase / 3,2-trans-enoyl-CoA isomerase (EHHADH, K07514); enoyl-CoA hydratase / long-chain 3-hydroxyacyl-CoA dehydrogenase (HADHA, K07515); 3-hydroxyacyl-CoA dehydrogenase (fadN, K07516); enoyl-CoA hydratase/3-hydroxyacyl-CoA dehydrogenase (MFP2, K10527).
Step 8: 3-Oxotetradecanoyl-CoA <=> Lauroyl-CoA + Acetyl-CoA. Reaction R03858: Lauroyl-CoA + Acetyl-CoA <=> CoA + 3-Oxotetradecanoyl-CoA [EC 2.3.1.16]. Catalysed by acetyl-CoA acyltransferase (fadA, fadI, K00632); acetyl-CoA acyltransferase 2 (ACAA2, K07508); acetyl-CoA acyltransferase (HADHB, K07509); acetyl-CoA acyltransferase 1 (ACAA1, POT1, K07513).
Step 9: Lauroyl-CoA <=> 2-trans-Dodecenoyl-CoA. Reaction R03857: Lauroyl-CoA + FAD <=> 2-trans-Dodecenoyl-CoA + FADH2 [EC 1.3.3.6, 1.3.8.7, 1.3.8.8, 1.3.99.-]. Catalysed by acyl-CoA oxidase (ACOX1_3, POX1, K00232); acyl-CoA dehydrogenase (ACADM, acd, K00249); long-chain-acyl-CoA dehydrogenase (ACADL, K00255); acyl-CoA dehydrogenase (fadE, K06445).
Step 10: 2-trans-Dodecenoyl-CoA <=> (S)-3-Hydroxydodecanoyl-CoA. Reaction R04170: (S)-3-Hydroxydodecanoyl-CoA <=> 2-trans-Dodecenoyl-CoA + H2O [EC 4.2.1.17, 4.2.1.74]. Catalysed by enoyl-CoA hydratase (paaF, echA, K01692); 3-hydroxyacyl-CoA dehydrogenase / enoyl-CoA hydratase / 3-hydroxybutyryl-CoA epimerase (fadJ, K01782); 3-hydroxyacyl-CoA dehydrogenase / enoyl-CoA hydratase / 3-hydroxybutyryl-CoA epimerase / enoyl-CoA isomerase (fadB, K01825); enoyl-CoA hydratase (ECHS1, K07511); enoyl-CoA hydratase / 3-hydroxyacyl-CoA dehydrogenase / 3,2-trans-enoyl-CoA isomerase (EHHADH, K07514); enoyl-CoA hydratase / long-chain 3-hydroxyacyl-CoA dehydrogenase (HADHA, K07515); enoyl-CoA hydratase/3-hydroxyacyl-CoA dehydrogenase (MFP2, K10527); enoyl-CoA hydratase (fadB, K13767).
Step 11: (S)-3-Hydroxydodecanoyl-CoA <=> 3-Oxododecanoyl-CoA. Reaction R04741: (S)-3-Hydroxydodecanoyl-CoA + NAD+ <=> 3-Oxododecanoyl-CoA + NADH + H+ [EC 1.1.1.211, 1.1.1.35]. Catalysed by 3-hydroxyacyl-CoA dehydrogenase (HADH, K00022); 3-hydroxyacyl-CoA dehydrogenase / enoyl-CoA hydratase / 3-hydroxybutyryl-CoA epimerase (fadJ, K01782); 3-hydroxyacyl-CoA dehydrogenase / enoyl-CoA hydratase / 3-hydroxybutyryl-CoA epimerase / enoyl-CoA isomerase (fadB, K01825); enoyl-CoA hydratase / 3-hydroxyacyl-CoA dehydrogenase / 3,2-trans-enoyl-CoA isomerase (EHHADH, K07514); enoyl-CoA hydratase / long-chain 3-hydroxyacyl-CoA dehydrogenase (HADHA, K07515); 3-hydroxyacyl-CoA dehydrogenase (fadN, K07516); enoyl-CoA hydratase/3-hydroxyacyl-CoA dehydrogenase (MFP2, K10527).
Step 12: 3-Oxododecanoyl-CoA <=> Decanoyl-CoA + Acetyl-CoA. Reaction R04742: Decanoyl-CoA + Acetyl-CoA <=> CoA + 3-Oxododecanoyl-CoA [EC 2.3.1.16]. Catalysed by acetyl-CoA acyltransferase (fadA, fadI, K00632); acetyl-CoA acyltransferase 2 (ACAA2, K07508); acetyl-CoA acyltransferase (HADHB, K07509); acetyl-CoA acyltransferase 1 (ACAA1, POT1, K07513).
Step 13: Decanoyl-CoA <=> trans-Dec-2-enoyl-CoA. Reaction R04754: Decanoyl-CoA + FAD <=> trans-Dec-2-enoyl-CoA + FADH2 [EC 1.3.3.6, 1.3.8.7, 1.3.8.8, 1.3.99.-]. Catalysed by acyl-CoA oxidase (ACOX1_3, POX1, K00232); acyl-CoA dehydrogenase (ACADM, acd, K00249); long-chain-acyl-CoA dehydrogenase (ACADL, K00255); acyl-CoA dehydrogenase (fadE, K06445).
Step 14: trans-Dec-2-enoyl-CoA <=> (S)-Hydroxydecanoyl-CoA. Reaction R04744: (S)-Hydroxydecanoyl-CoA <=> trans-Dec-2-enoyl-CoA + H2O [EC 4.2.1.17, 4.2.1.74]. Catalysed by enoyl-CoA hydratase (paaF, echA, K01692); 3-hydroxyacyl-CoA dehydrogenase / enoyl-CoA hydratase / 3-hydroxybutyryl-CoA epimerase (fadJ, K01782); 3-hydroxyacyl-CoA dehydrogenase / enoyl-CoA hydratase / 3-hydroxybutyryl-CoA epimerase / enoyl-CoA isomerase (fadB, K01825); enoyl-CoA hydratase (ECHS1, K07511); enoyl-CoA hydratase / 3-hydroxyacyl-CoA dehydrogenase / 3,2-trans-enoyl-CoA isomerase (EHHADH, K07514); enoyl-CoA hydratase / long-chain 3-hydroxyacyl-CoA dehydrogenase (HADHA, K07515); enoyl-CoA hydratase/3-hydroxyacyl-CoA dehydrogenase (MFP2, K10527); enoyl-CoA hydratase (fadB, K13767).
Step 15: (S)-Hydroxydecanoyl-CoA <=> 3-Oxodecanoyl-CoA. Reaction R04743: (S)-Hydroxydecanoyl-CoA + NAD+ <=> 3-Oxodecanoyl-CoA + NADH + H+ [EC 1.1.1.211, 1.1.1.35]. Catalysed by 3-hydroxyacyl-CoA dehydrogenase (HADH, K00022); enoyl-CoA hydratase / 3-hydroxyacyl-CoA dehydrogenase / 3,2-trans-enoyl-CoA isomerase (EHHADH, K07514); enoyl-CoA hydratase / long-chain 3-hydroxyacyl-CoA dehydrogenase (HADHA, K07515); 3-hydroxyacyl-CoA dehydrogenase (fadN, K07516); enoyl-CoA hydratase/3-hydroxyacyl-CoA dehydrogenase (MFP2, K10527).
Step 16: 3-Oxodecanoyl-CoA <=> Octanoyl-CoA + Acetyl-CoA. Reaction R03778: Octanoyl-CoA + Acetyl-CoA <=> CoA + 3-Oxodecanoyl-CoA [EC 2.3.1.16]. Catalysed by acetyl-CoA acyltransferase (fadA, fadI, K00632); acetyl-CoA acyltransferase 2 (ACAA2, K07508); acetyl-CoA acyltransferase (HADHB, K07509); acetyl-CoA acyltransferase 1 (ACAA1, POT1, K07513).
Step 17: Octanoyl-CoA <=> trans-Oct-2-enoyl-CoA. Reaction R03777: Octanoyl-CoA + FAD <=> trans-Oct-2-enoyl-CoA + FADH2 [EC 1.3.3.6, 1.3.8.7, 1.3.8.8, 1.3.99.-]. Catalysed by acyl-CoA oxidase (ACOX1_3, POX1, K00232); acyl-CoA dehydrogenase (ACADM, acd, K00249); long-chain-acyl-CoA dehydrogenase (ACADL, K00255); acyl-CoA dehydrogenase (fadE, K06445).
Step 18: trans-Oct-2-enoyl-CoA <=> (S)-3-Hydroxyoctanoyl-CoA. Reaction R04746: (S)-3-Hydroxyoctanoyl-CoA <=> trans-Oct-2-enoyl-CoA + H2O [EC 4.2.1.17, 4.2.1.74]. Catalysed by enoyl-CoA hydratase (paaF, echA, K01692); 3-hydroxyacyl-CoA dehydrogenase / enoyl-CoA hydratase / 3-hydroxybutyryl-CoA epimerase (fadJ, K01782); 3-hydroxyacyl-CoA dehydrogenase / enoyl-CoA hydratase / 3-hydroxybutyryl-CoA epimerase / enoyl-CoA isomerase (fadB, K01825); enoyl-CoA hydratase (ECHS1, K07511); enoyl-CoA hydratase / 3-hydroxyacyl-CoA dehydrogenase / 3,2-trans-enoyl-CoA isomerase (EHHADH, K07514); enoyl-CoA hydratase / long-chain 3-hydroxyacyl-CoA dehydrogenase (HADHA, K07515); enoyl-CoA hydratase/3-hydroxyacyl-CoA dehydrogenase (MFP2, K10527); enoyl-CoA hydratase (fadB, K13767).
Step 19: (S)-3-Hydroxyoctanoyl-CoA <=> 3-Oxooctanoyl-CoA. Reaction R04745: (S)-3-Hydroxyoctanoyl-CoA + NAD+ <=> 3-Oxooctanoyl-CoA + NADH + H+ [EC 1.1.1.211, 1.1.1.35]. Catalysed by 3-hydroxyacyl-CoA dehydrogenase (HADH, K00022); 3-hydroxyacyl-CoA dehydrogenase / enoyl-CoA hydratase / 3-hydroxybutyryl-CoA epimerase (fadJ, K01782); 3-hydroxyacyl-CoA dehydrogenase / enoyl-CoA hydratase / 3-hydroxybutyryl-CoA epimerase / enoyl-CoA isomerase (fadB, K01825); enoyl-CoA hydratase / 3-hydroxyacyl-CoA dehydrogenase / 3,2-trans-enoyl-CoA isomerase (EHHADH, K07514); enoyl-CoA hydratase / long-chain 3-hydroxyacyl-CoA dehydrogenase (HADHA, K07515); 3-hydroxyacyl-CoA dehydrogenase (fadN, K07516); enoyl-CoA hydratase/3-hydroxyacyl-CoA dehydrogenase (MFP2, K10527).
Step 20: 3-Oxooctanoyl-CoA <=> Hexanoyl-CoA + Acetyl-CoA. Reaction R04747: Hexanoyl-CoA + Acetyl-CoA <=> CoA + 3-Oxooctanoyl-CoA [EC 2.3.1.16]. Catalysed by acetyl-CoA acyltransferase (fadA, fadI, K00632); acetyl-CoA acyltransferase 2 (ACAA2, K07508); acetyl-CoA acyltransferase (HADHB, K07509); acetyl-CoA acyltransferase 1 (ACAA1, POT1, K07513).
Step 21: Hexanoyl-CoA <=> trans-Hex-2-enoyl-CoA. Reaction R04751: Hexanoyl-CoA + FAD <=> trans-Hex-2-enoyl-CoA + FADH2 [EC 1.3.3.6, 1.3.8.1, 1.3.8.5, 1.3.8.7, 1.3.8.8, 1.3.99.-]. Catalysed by acyl-CoA oxidase (ACOX1_3, POX1, K00232); butyryl-CoA dehydrogenase (ACADS, bcd, K00248); acyl-CoA dehydrogenase (ACADM, acd, K00249); long-chain-acyl-CoA dehydrogenase (ACADL, K00255); acyl-CoA dehydrogenase (fadE, K06445); short-chain 2-methylacyl-CoA dehydrogenase (ACADSB, K09478).
Step 22: trans-Hex-2-enoyl-CoA <=> (S)-Hydroxyhexanoyl-CoA. Reaction R04749: (S)-Hydroxyhexanoyl-CoA <=> trans-Hex-2-enoyl-CoA + H2O [EC 4.2.1.17, 4.2.1.74]. Catalysed by enoyl-CoA hydratase (paaF, echA, K01692); 3-hydroxyacyl-CoA dehydrogenase / enoyl-CoA hydratase / 3-hydroxybutyryl-CoA epimerase (fadJ, K01782); 3-hydroxyacyl-CoA dehydrogenase / enoyl-CoA hydratase / 3-hydroxybutyryl-CoA epimerase / enoyl-CoA isomerase (fadB, K01825); enoyl-CoA hydratase (ECHS1, K07511); enoyl-CoA hydratase / 3-hydroxyacyl-CoA dehydrogenase / 3,2-trans-enoyl-CoA isomerase (EHHADH, K07514); enoyl-CoA hydratase / long-chain 3-hydroxyacyl-CoA dehydrogenase (HADHA, K07515); enoyl-CoA hydratase/3-hydroxyacyl-CoA dehydrogenase (MFP2, K10527).
Step 23: (S)-Hydroxyhexanoyl-CoA <=> 3-Oxohexanoyl-CoA. Reaction R04748: (S)-Hydroxyhexanoyl-CoA + NAD+ <=> 3-Oxohexanoyl-CoA + NADH + H+ [EC 1.1.1.211, 1.1.1.35]. Catalysed by 3-hydroxyacyl-CoA dehydrogenase (HADH, K00022); 3-hydroxyacyl-CoA dehydrogenase / enoyl-CoA hydratase / 3-hydroxybutyryl-CoA epimerase (fadJ, K01782); 3-hydroxyacyl-CoA dehydrogenase / enoyl-CoA hydratase / 3-hydroxybutyryl-CoA epimerase / enoyl-CoA isomerase (fadB, K01825); enoyl-CoA hydratase / 3-hydroxyacyl-CoA dehydrogenase / 3,2-trans-enoyl-CoA isomerase (EHHADH, K07514); enoyl-CoA hydratase / long-chain 3-hydroxyacyl-CoA dehydrogenase (HADHA, K07515); 3-hydroxyacyl-CoA dehydrogenase (fadN, K07516); enoyl-CoA hydratase/3-hydroxyacyl-CoA dehydrogenase (MFP2, K10527).
Step 24: 3-Oxohexanoyl-CoA <=> Butanoyl-CoA + Acetyl-CoA. Reaction R01177: Acetyl-CoA + Butanoyl-CoA <=> CoA + 3-Oxohexanoyl-CoA [EC 2.3.1.16, 2.3.1.9]. Catalysed by acetyl-CoA C-acetyltransferase (ACAT, atoB, K00626); acetyl-CoA acyltransferase (fadA, fadI, K00632); acetyl-CoA acyltransferase 2 (ACAA2, K07508); acetyl-CoA acyltransferase (HADHB, K07509); acetyl-CoA acyltransferase 1 (ACAA1, POT1, K07513).
Step 25: Butanoyl-CoA <=> Crotonoyl-CoA. Reaction R01175: Butanoyl-CoA + FAD <=> FADH2 + Crotonoyl-CoA [EC 1.3.3.6, 1.3.8.1, 1.3.8.7, 1.3.99.-]. Catalysed by acyl-CoA oxidase (ACOX1_3, POX1, K00232); butyryl-CoA dehydrogenase (ACADS, bcd, K00248); acyl-CoA dehydrogenase (ACADM, acd, K00249); acyl-CoA dehydrogenase (fadE, K06445); short-chain 2-methylacyl-CoA dehydrogenase (ACADSB, K09478).
Step 26: Crotonoyl-CoA <=> (S)-3-Hydroxybutanoyl-CoA. Reaction R03026: (S)-3-Hydroxybutanoyl-CoA <=> Crotonoyl-CoA + H2O [EC 4.2.1.150, 4.2.1.17]. Catalysed by enoyl-CoA hydratase (paaF, echA, K01692); short-chain-enoyl-CoA hydratase (crt, K01715); 3-hydroxyacyl-CoA dehydrogenase / enoyl-CoA hydratase / 3-hydroxybutyryl-CoA epimerase (fadJ, K01782); 3-hydroxyacyl-CoA dehydrogenase / enoyl-CoA hydratase / 3-hydroxybutyryl-CoA epimerase / enoyl-CoA isomerase (fadB, K01825); enoyl-CoA hydratase (ECHS1, K07511); enoyl-CoA hydratase / 3-hydroxyacyl-CoA dehydrogenase / 3,2-trans-enoyl-CoA isomerase (EHHADH, K07514); enoyl-CoA hydratase / long-chain 3-hydroxyacyl-CoA dehydrogenase (HADHA, K07515); enoyl-CoA hydratase/3-hydroxyacyl-CoA dehydrogenase (MFP2, K10527); enoyl-CoA hydratase (fadB, K13767); enoyl-CoA hydratase / 3-hydroxyacyl-CoA dehydrogenase (K15016).
